acetyl-CoA:CMP-N-acetyl-beta-neuraminate 9-O-acetyltransferase
KEGG reaction R13416

Equation:
Acetyl-CoA + CMP-N-acetylneuraminate <=> CoA + CMP-N-acetyl-9-O-acetyl-beta-neuraminate

Compounds:
- CoA (C00010, C21H36N7O16P3S)
- Acetyl-CoA (C00024, C23H38N7O17P3S)
- CMP-N-acetylneuraminate (C00128, C20H31N4O16P)
- CMP-N-acetyl-9-O-acetyl-beta-neuraminate (C22979, C22H33N4O17P)

Enzymes:
- N-acetylneuraminate 9-O-acetyltransferase (EC 2.3.1.45)

Orthologs:
- N-acetylneuraminate 9-O-acetyltransferase (CASD1, K03377): human CASD1; Arabidopsis RWA4, RWA3, RWA2, RWA1

References:
- Baumann AM et al. 9-O-Acetylation of sialic acids is catalysed by CASD1 via a covalent acetyl-enzyme intermediate. Nat Commun 6:7673 (2015) DOI: 10.1038/ncomms8673 PMID:26169044
